Ortholog: transmembrane protein 176
KEGG ortholog K28656
Symbol: TMEM176

Genes in model organisms
* Homo sapiens (human): TMEM176B, TMEM176A
* Rattus norvegicus (rat): Tmem176b, Tmem176a
